Relations of Homo sapiens GBA1 in Comparative Toxicogenomics Database, through Pathway Commons
Pathway Commons computed the links between genes from records about chemicals. Many just mean that two genes share a chemical or a treatment in the cited papers.

GBA1 changes the state of CASP3.
GBA1 controls expression of ACAT1; AIFM1; BAX; CS; IL6 [PMID 24951586]; PDHX; SNCA [PMID 19576930].
GBA1 has its expression controlled by CDKN1A.
GBA1 is affected by 2,3,7,8-tetrachlorodibenzodioxine [PMID 21296121, 23152189]; 9-cis-retinoic acid [PMID 15982314]; Arsenic Trioxide [PMID 15761015]; Bisphenol B [PMID 34186270]; Lactic Acid [PMID 30851411]; Resveratrol [PMID 26027833]; Tanshinone I [PMID 15849732]; aflatoxin B1 [PMID 27153756]; all-trans-4-oxoretinoic acid [PMID 15982314]; all-trans-retinoic acid [PMID 15982314, 33167477]; aristolochic acid A [PMID 33212167]; benzo[a]pyrene [PMID 27901495, 34332006]; bisphenol A [PMID 29275510, 34947998]; conduritol B epoxide; doxorubicin [PMID 29803840]; eliglustat [PMID 21250698]; isotretinoin [PMID 15982314]; ivermectin [PMID 32959892]; sulindac [PMID 15190207].